catalase-polyethylene glycol
Homo sapiens, Comparative Toxicogenomics Database, MeSH C070295

Interactions in context:
- catalase-polyethylene glycol inhibits the reaction [2,3,5-trichloro-6-phenyl-(1,4)benzoquinone results in increased phosphorylation of CAV1 protein] (PMID 35349355)
- catalase-polyethylene glycol inhibits the reaction [9,10-phenanthrenequinone results in increased phosphorylation of EGFR protein] (PMID 32493877)
- catalase-polyethylene glycol inhibits the reaction [9,10-phenanthrenequinone results in increased phosphorylation of MAPK1 protein] (PMID 32493877)
- catalase-polyethylene glycol inhibits the reaction [9,10-phenanthrenequinone results in increased phosphorylation of MAPK3 protein] (PMID 32493877)
- catalase-polyethylene glycol inhibits the reaction [Hydrogen Peroxide results in decreased expression of NOS3 mRNA] (PMID 19105596)
- catalase-polyethylene glycol inhibits the reaction [Tobacco Smoke Pollution results in decreased expression of SCARB1 protein] (PMID 22442701)
- catalase-polyethylene glycol inhibits the reaction [Cadmium Chloride results in increased phosphorylation of and results in increased activity of STAT3 protein] (PMID 19429262)

Effects on cell and tissue processes:
- catalase-polyethylene glycol inhibits the reaction [alpha-pyrrolidinononanophenone results in increased apoptotic process], in Neurons, Cell Line, Tumor (PMID 28578026)
- catalase-polyethylene glycol inhibits the reaction [Doxorubicin promotes the reaction [BTG2 protein results in increased apoptotic process]], in HeLa Cells (PMID 18840609)
- catalase-polyethylene glycol inhibits the reaction [copper (N-2-hydroxyacetophenone)glycinate results in increased cell death], in T-Lymphocytes, Cell Line, Tumor (PMID 21409205)
- catalase-polyethylene glycol affects the reaction [9,10-phenanthrenequinone affects cellular metabolic process], in Skin, Cell Line, Tumor (PMID 32493877)
- catalase-polyethylene glycol inhibits the reaction [9,10-phenanthrenequinone results in decreased cellular metabolic process], in Brain, Microvessels, Endothelial Cells (PMID 34391839)
- catalase-polyethylene glycol inhibits the reaction [9,10-phenanthrenequinone results in decreased cellular metabolic process], in Brain, Aorta, Endothelial Cells (PMID 34391839)
- catalase-polyethylene glycol inhibits the reaction [copper (N-2-hydroxyacetophenone)glycinate results in increased hydrogen peroxide biosynthetic process], in T-Lymphocytes, Cell Line, Tumor (PMID 21409205)
- catalase-polyethylene glycol inhibits the reaction [[9,10-phenanthrenequinone affects hydrogen peroxide metabolic process] which results in increased abundance of Hydrogen Peroxide], in Skin, Cell Line, Tumor (PMID 32493877)
- catalase-polyethylene glycol inhibits the reaction [2,2'-azobis(2-amidinopropane) results in increased reactive oxygen species biosynthetic process], in Human Umbilical Vein Endothelial Cells (PMID 25655391)
